# SAS Complex
Organism: Saccharomyces cerevisiae S288C
Source: CYC2008 curated catalogue

Subunits:
- SAS2
- SAS4
- SAS5

Method: Affinity Capture-MS
References: PMID 15659401